MNXR107390: ATP:streptomycin 3''-phosphotransferase

Reaction: streptomycin + ATP = H(+) + ADP + streptomycin 3''-phosphate
Mass and charge balanced.
Compounds:
- streptomycin (MNXM1091; chebi:58007), C21H42N7O12, charge 3, SMILES C[NH2+][C@@H]1[C@H](O[C@H]2[C@H](O[C@H]3[C@H](O)[C@@H](O)[C@H](NC(N)=[NH2+])[C@@H](O)[C@@H]3NC(N)=[NH2+])O[C@@H](C)[C@]2(O)C=O)O[C@@H](CO)[C@H](O)[C@H]1O
- ATP (MNXM3; chebi:30616), C10H12N5O13P3, charge -4, SMILES NC1=NC=NC2=C1N=CN2[C@@H]1O[C@H](COP(=O)([O-])OP(=O)([O-])OP(=O)([O-])[O-])[C@@H](O)[C@H]1O
- H(+) (MNXM1; mnx:PROTON), H, charge 1, SMILES [H+]
- ADP (MNXM40333; chebi:456216), C10H12N5O10P2, charge -3, SMILES NC1=NC=NC2=C1N=CN2[C@@H]1O[C@H](COP(=O)([O-])OP(=O)([O-])[O-])[C@@H](O)[C@H]1O
- streptomycin 3''-phosphate (MNXM4831; chebi:57482), C21H41N7O15P, charge 1, SMILES C[NH2+][C@@H]1[C@H](O[C@H]2[C@H](O[C@H]3[C@H](O)[C@@H](O)[C@H](NC(N)=[NH2+])[C@@H](O)[C@@H]3NC(N)=[NH2+])O[C@@H](C)[C@]2(O)C=O)O[C@@H](CO)[C@H](O)[C@H]1OP(=O)([O-])[O-]
EC numbers: 2.7.1.87 (streptomycin 3''-kinase)

The same reaction in each source database:
- KEGG R02227 (ATP:streptomycin 3''-phosphotransferase): ATP + Streptomycin <=> ADP + Streptomycin 3''-phosphate
- MetaCyc STREPTOMYCIN-3-KINASE-RXN: streptomycin + ATP = H+ + streptomycin 3''-phosphate + ADP
- Rhea 18377: streptomycin + ATP = streptomycin 3''-phosphate + ADP + H(+)
- ModelSEED rxn01595 (ATP:streptomycin 3''-phosphotransferase; R02227; streptomycin 3''-kinase; streptomycin 3''-kinase (phosphorylating); streptomycin 3''-phosphotransferase): ATP + Streptomycin = ADP + H+ + Streptomycin 3''-phosphate
